Reaction: Menaquinol4 (MNXM1093391) + NAD(+) (MNXM8) = Menaquinone4 (MNXM1093392) + NADH (MNXM10)
Not balanced or not checked.
Compounds:
- Menaquinol4 (MNXM1093391; biggM:mql4)
- NAD(+) (MNXM8; chebi:57540), C21H26N7O14P2, charge -1, SMILES NC(=O)C1=CC=C[N+]([C@@H]2O[C@H](COP(=O)([O-])OP(=O)([O-])OC[C@H]3O[C@@H](N4C=NC5=C4N=CN=C5N)[C@H](O)[C@@H]3O)[C@@H](O)[C@H]2O)=C1
- Menaquinone4 (MNXM1093392; biggM:mqn4)
- NADH (MNXM10; chebi:57945), C21H27N7O14P2, charge -2, SMILES NC(=O)C1=CN([C@@H]2O[C@H](COP(=O)([O-])OP(=O)([O-])OC[C@H]3O[C@@H](N4C=NC5=C4N=CN=C5N)[C@H](O)[C@@H]3O)[C@@H](O)[C@H]2O)C=CC1

The same reaction in each source database:
- BiGG: Nicotinamide adenine dinucleotide + Menaquinol4 = H+ + Nicotinamide adenine dinucleotide - reduced + Menaquinone4

Names: NADH dehydrogenase,mitochondrial

Source identifiers: BiGG NADH2_mq4m
MetaNetX MNXR159742
